# PRR1

Organism: Saccharomyces cerevisiae
Source: iPTMnet
Note: the organism is that of the substrates

Substrates (phosphorylation sites) (1):
- PRR1 (serine/threonine protein kinase PRR1): S132 (PhosphoGRID); PMID 15665377, 17330950, 18407956, 19684113, 19779198, 20489023, 21177495
